Text mining of the figure suggests these Homo sapiens genes: MID2, CAP1, SF1

Caption: A. Distinct and overlapping functions of the cAMP-PKA pathway and Pmk1 and Mps1 MAPK cascades during plant infection. B. Physical and chemical signals known to trigger appressorium formation include surface hydrophobicity and hardness, cutin monomers, plant surface waxes, and primary alcohols. Msb2, Sho1, Pth11, and Cbp1 are involved in recognizing extracellular or surface signals to activate the downstream cAMP-PKA pathway and Mst11-Mst7-Pmk1 MAPK cascade. Both the trimeric G-proteins and Ras monomeric G-proteins are functionally related to these two pathways that regulate appressorium formation, penetration, and invasive growth. Although its upstream sensors have not been characterized, the Bck1-Mkk2-Mps1 cascade likely functions downstream from PKC and is important for sporulation, appressorium penetration, and pathogenesis via downstream Mig1, Swi6, and possibly other transcription factors. The adapter protein Mst50 is involved in both Pmk1 and Mps1 pathways. Mip11 is a RACK protein that interacts with both Mst50 and Mck1. Pmk1 positively regulates Mst12, Mcm1, Sfl1, and likely other transcription factors during different infection processes. Together with the Cyc8-Tup1 corepressor complex, Sfl1 also functions as a transcriptional repressor for hyphal growth. cAMP, cyclic adenosine monophosphate; MAPK, MAP kinase; PKA, protein kinase A; PKC, protein kinase C; RACK, receptor for activated C kinase.
Paper: Mitogen-activated protein kinase signaling in plant pathogenic fungi. Cong Jiang, et al. PLoS Pathog. 2018 Mar;14(3):e1006875. PMC5854419, F1
Pathway figure: The Pmk1 and Mps1 pathways and their relationship with cAMP signaling in Magnaporthe oryzae
